Aqp8 (MGI:MGI:1195271)
GO-CAM causal activity model. Organism: Mus musculus.

Annotated activities:
- Aqp8 acts causally upstream of or within water transport (occurs in testis) [mutant phenotype: PMID 15647389]
- Aqp8 has water channel activity [author statement supported by traceable reference: PMID 11066060]
Other statements:
- Aqp8 (located in plasma membrane) [author statement supported by traceable reference: PMID 11066060]